MNXR115392: inulinase

Reaction: a fructooligosaccharide + D-fructose = an inulin + H2O
Not balanced or not checked.
Compounds:
- a fructooligosaccharide (MNXM11604; metacycM:Fructooligosaccharides)
- D-fructose (MNXM1363862; chebi:37721), C6H12O6, charge 0, SMILES OC[C@H]1OC(O)(CO)[C@@H](O)[C@@H]1O
- an inulin (MNXM737723; metacycM:Inulin), C48H81O41*, charge 0, SMILES [*]OC[C@@]1(OC[C@@]2(OC[C@@]3(OC[C@@]4(OC[C@@]5(OC[C@@]6(OC[C@@]7(O[C@H]8O[C@H](CO)[C@@H](O)[C@H](O)[C@H]8O)O[C@H](CO)[C@@H](O)[C@@H]7O)O[C@H](CO)[C@@H](O)[C@@H]6O)O[C@H](CO)[C@@H](O)[C@@H]5O)O[C@H](CO)[C@@H](O)[C@@H]4O)O[C@H](CO)[C@@H](O)[C@@H]3O)O[C@H](CO)[C@@H](O)[C@@H]2O)O[C@H](CO)[C@@H](O)[C@@H]1O
- H2O (WATER; mnx:WATER), H2O, charge 0, SMILES [H]O[H]
EC numbers: 3.2.1.7 (inulinase)

The same reaction in each source database:
- ModelSEED rxn44910: H2O + Inulin = D-Fructose + Fructooligosaccharides
